ISC10 (SGD:S000000982)
GO-CAM causal activity model. Organism: Saccharomyces cerevisiae S288C.

Annotated activities:
- ISC10 acts in ascospore formation [mutant phenotype: PMID 8455558]
Other statements:
- ISC10 has no recorded location [no data found: GO_REF:0000015]